# RAG guanosine triphosphatase complex, RAGA-RAGD variant
Organism: Homo sapiens
Complex Portal accession: CPX-2513
Also called: Rag A/D complex
Assembly: Heterodimer

GTPase which is tethered to lysosomal membranes through its association with the Ragulator complex (CPX-4741). High amino acid levels drive GTP binding and the resulting active complex binds to RPTOR (Q8N122) thus recruiting the mTORC1 complex (CPX-503) to the lysosomal surface. Amino acid deprivation induces the conversion of the complex to is inactive GDP-bound state. GATOR1 (CPX-6226) functions as a GTPase activating protein (GAP) complex and stimulates RRAGA GTPase activity to turn it into its inactive GDP-bound form.

Properties: RAG heterodimers are only active for mTORC1 binding when RRAGA or RRAGB is GTP-bound and RRAGC or RRAGD is GDP-bound. GTP binding to one RRAG protein locks the heterodimer to prevent GTP binding and induces GTP hydrolysis by the other subunit.

Gene Ontology: Gtr1-Gtr2 GTPase complex (GO:1990131); positive regulation of TORC1 signaling (GO:1904263); GTPase activity (GO:0003924)

Components:
1. GTP(4-) (CHEBI:37565), 1 copy
2. GDP(3-) (CHEBI:58189), 1 copy
3. RRAGA (Ras-related GTP-binding protein A, UniProt Q7L523), 1 copy
4. RRAGD (Ras-related GTP-binding protein D, UniProt Q9NQL2), 1 copy

EC: 3.6.5
Rhea reactions: RHEA:19669
Reactome: R-HSA-5653945
Evidence: physical interaction evidence used in manual assertion (ECO:0000353); intact:EBI-993102
References: PMID 31601764, PMID 36097072, PMID 23723238